Target: OX40
Class: catalytic receptor
Family: Tumour necrosis factor (TNF) receptor family
Genes: human TNFRSF4; mouse Tnfrsf4; rat Tnfrsf4

Ligands:
- Endogenous: OX-40 ligand [TNFSF4] (non-selective; human)
- rocatinlimab (antibody, inhibition; human)
- vonlerolizumab (antibody, agonist, selective; human)
- compound 1 [PMID: 24930776] (binding; pIC50 5.9; human; PMID 24930776)

Rank order of potency: TRAF1, TRAF2, TRAF3, TRAF5 (Human)